Pathway: thiamine diphosphate biosynthesis
Organism: Nostoc sp. (strain PCC 7120 / SAG 25.82 / UTEX 2576)

Class: Cofactor biosynthesis

Member: Phosphomethylpyrimidine synthase, gene thiC (all0982), UniProt Q8YY69, EC 4.1.99.17
  5-amino-1-(5-phospho-beta-D-ribosyl)imidazole + S-adenosyl-L-methionine = 4-amino-2-methyl-5-(phosphooxymethyl)pyrimidine + CO + 5'-deoxyadenosine + formate + L-methionine + 3 H(+) [RHEA:24840]
  Cofactors: [4Fe-4S] cluster
  Evidence for the pathway: by sequence model
Member: Bifunctional protein ThiO/ThiG, gene thiO/thiG (all3519), UniProt Q8YRC9, EC 1.4.3.19, 2.8.1.10
  glycine + O2 + H2O = glyoxylate + H2O2 + NH4(+) [RHEA:11532]
  [ThiS sulfur-carrier protein]-C-terminal-Gly-aminoethanethioate + 2-iminoacetate + 1-deoxy-D-xylulose 5-phosphate = [ThiS sulfur-carrier protein]-C-terminal Gly-Gly + 2-[(2R,5Z)-2-carboxy-4-methylthiazol-5(2H)-ylidene]ethyl phosphate + 2 H2O + H(+) [RHEA:26297]
  Cofactors: FAD
  Location: Cytoplasm
  Function: Catalyzes the FAD-dependent oxidative deamination of glycine. Is essential for thiamine biosynthesis since the oxidation of glycine catalyzed by ThiO generates the glycine imine intermediate (dehydroglycine) required for the biosynthesis of the thiazole ring of thiamine pyrophosphate.
  Function: Catalyzes the rearrangement of 1-deoxy-D-xylulose 5-phosphate (DXP) to produce the thiazole phosphate moiety of thiamine. Sulfur is provided by the thiocarboxylate moiety of the carrier protein ThiS. In vitro, sulfur can be provided by H(2)S.

Sub-pathway: thiamine phosphate from 4-amino-2-methyl-5-diphosphomethylpyrimidine and 4-methyl-5-(2-phosphoethyl)-thiazole
Step 1 of 1: Thiamine-phosphate synthase, gene thiE (alr1343), UniProt Q8YX72, EC 2.5.1.3
  2-[(2R,5Z)-2-carboxy-4-methylthiazol-5(2H)-ylidene]ethyl phosphate + 4-amino-2-methyl-5-(diphosphooxymethyl)pyrimidine + 2 H(+) = thiamine phosphate + CO2 + diphosphate [RHEA:47844]
  2-(2-carboxy-4-methylthiazol-5-yl)ethyl phosphate + 4-amino-2-methyl-5-(diphosphooxymethyl)pyrimidine + 2 H(+) = thiamine phosphate + CO2 + diphosphate [RHEA:47848]
  4-methyl-5-(2-phosphooxyethyl)-thiazole + 4-amino-2-methyl-5-(diphosphooxymethyl)pyrimidine + H(+) = thiamine phosphate + diphosphate [RHEA:22328]
  Cofactors: Mg(2+)
  Function: Condenses 4-methyl-5-(beta-hydroxyethyl)thiazole monophosphate (THZ-P) and 2-methyl-4-amino-5-hydroxymethyl pyrimidine pyrophosphate (HMP-PP) to form thiamine monophosphate (TMP).
  Evidence for the pathway: by sequence model
